Reaction: S-adenosyl-L-homocysteine + tRNA containing N1-methylguanine = S-adenosyl-L-methionine + a guanine1207 in 16S rRNA
Not balanced or not checked.
Compounds:
- S-adenosyl-L-homocysteine (MNXM1102167; chebi:57856), C14H20N6O5S, charge 0, SMILES NC1=NC=NC2=C1N=CN2[C@@H]1O[C@H](CSCC[C@H]([NH3+])C(=O)[O-])[C@@H](O)[C@H]1O
- tRNA containing N1-methylguanine (MNXM6426; keggC:C04157), C21H32N5O20P3*2, charge 0, SMILES [*][C@@H]1O[C@H](COP(=O)(O)O[C@H]2[C@@H](O)[C@H](N3C=NC4=C3N=C(N)N(C)C4=O)O[C@@H]2COP(=O)(O)O[C@H]2[C@@H](O)[C@H]([*])O[C@@H]2COP(=O)(O)O)[C@@H](O)[C@H]1O
- S-adenosyl-L-methionine (MNXM1363767; chebi:59789), C15H23N6O5S, charge 1, SMILES C[S+](CC[C@H]([NH3+])C(=O)[O-])C[C@H]1O[C@@H](N2C=NC3=C2N=CN=C3N)[C@H](O)[C@@H]1O
- a guanine1207 in 16S rRNA (MNXM14033; metacycM:16S-rRNA-guanine-1207), C10H11N5O11P2*2, charge -2, SMILES [*]OP(=O)([O-])OC[C@H]1O[C@@H](N2C=NC3=C2N=C(N)NC3=O)[C@H](O)[C@@H]1OP(=O)([O-])O[*]

The same reaction in each source database:
- ModelSEED: S-Adenosyl-L-methionine + 16S-rRNA-guanine-1207 = S-Adenosyl-homocysteine + H+ + tRNA containing N1-methylguanine

Names: tRNA (guanine(37)-N(1))-methyltransferase
EC numbers: 2.1.1.228 (tRNA (guanine(37)-N(1))-methyltransferase)
Source identifiers: ModelSEED rxn45746
MetaNetX MNXR186478
